Reaction: 3-Dehydrochenodeoxychollyc acid (MNXM1091750) [side 1] + 2 Na(+) (MNXM27) [side 1] = 3-Dehydrochenodeoxychollyc acid (MNXM1091750) [side 2] + 2 Na(+) (MNXM27) [side 2]
Mass and charge balanced. Transport between compartments.

The same reaction in each source database:
- BiGG: 2 Sodium [cytosol] + 3-Dehydrochenodeoxychollyc acid; 7oxo-3alpha-hydroxy-5beta-cholan-24-oic acid [cytosol] = 2 Sodium [extracellular] + 3-Dehydrochenodeoxychollyc acid; 7oxo-3alpha-hydroxy-5beta-cholan-24-oic acid [extracellular]

Names: 3-Dehydrochenodeoxycholic acid transport via sodium cotransport

Source identifiers: BiGG 3DHCDCHOLt2
MetaNetX MNXR153912
